Acetylcholine
Acyrthosiphon pisum, Comparative Toxicogenomics Database, MeSH D000109

Effects on cell and tissue processes:
- Acetylcholine results in increased acetylcholine receptor signaling pathway, in Tissues (PMID 26391340)
